Rab11b (MGI:MGI:99425)
Organism: Mus musculus
Type: Gene Ontology causal activity model

Annotated activities:
- Rab11b has protein binding; input Prkg2 [physical interaction: PMID 18656450]
Other statements:
- Rab11b (located in cytoplasm) [direct assay: PMID 18656450]
- Rab11b (located in cytoplasmic vesicle) [sequence orthology: PMID 12051767]
- Rab11b (located in mitochondrion) [high throughput direct assay: PMID 18614015]